CDP-diacylglycerol--glycerol-3-phosphate 3-phosphatidyltransferase, mitochondrial (PGS1, UniProt Q32NB8)

Organism: Homo sapiens
EC: 2.7.8.5

Function
Functions in the biosynthesis of the anionic phospholipids phosphatidylglycerol and cardiolipin (By similarity).

Reactions catalysed
CDP-DG(16:0/16:0) => PGP(16:0/16:0)